Possible Homo sapiens genes, matched automatically to the figure's text: IGF1, IGF1R, GPR108, PPP2CB, CACNA2D1

Caption: miR-223 is implicated in the CREB signaling pathway. (Top) CREB pathway comprised of miR-223 targets; (bottom) expression changes of miR-223 and its targets associated with the CREB pathway in r1918-infected samples. Red represents microRNA or targets that have increased expression in r1918-infected samples, relative to Tx/91-infected samples. Green represents microRNA or targets that have decreased expression in r1918-infected samples, relative to Tx/91-infected samples.
Paper: MicroRNA Expression and Virulence in Pandemic Influenza Virus-Infected Mice  . Yu Li, et al. J Virol. 2010 Mar;84(6):3023-3032. PMC2826040, F5
Pathway figure: miR-223 is implicated in the CREB signaling pathway
